Automatic matches of the figure's words to Homo sapiens gene names (unchecked): RPS6, VPS39, RRAGC

Caption: Hypothetical model showing how Vam6, Gtr1–Gtr2 and TORC1 respond to amino acids. Amino acids activate Tor2 by means of Vam6 and the Rag proteins to induce translation and promote cell growth. In the presence of amino acids, Gtr1 interacts strongly with Gtr2 and this heterodimer binds Vam6. Vam6 would activate Gtr1 and this, in turn, would bind to the TORC1 complex by means of Mip1. The active TORC1 complex induces Rps6 phosphorylation and, hence, induces cell growth and inhibit sexual differentiation. This activation would occur in the vacuolar membrane, where all the components would interact strongly in an amino-acid-dependent manner.
Paper: The Vam6 and Gtr1–Gtr2 pathway activates TORC1 in response to amino acids in fission yeast. Noelia Valbuena, et al. J Cell Sci. 2012 Apr 15;125(8):1920-1928. PMC3656621, F7
Pathway figure: Hypothetical model showing how Vam6, Gtr1–Gtr2 and TORC1 respond to amino acids
